Pathway: Calvin cycle
Organism: Gracilaria gracilis (Red alga)

Class: Carbohydrate biosynthesis

Member: Glyceraldehyde-3-phosphate dehydrogenase, chloroplastic, gene GAPA, UniProt P30724, EC 1.2.1.13
  D-glyceraldehyde 3-phosphate + phosphate + NADP(+) = (2R)-3-phospho-glyceroyl phosphate + NADPH + H(+) [RHEA:10296]
  Location: Plastid, chloroplast
